Organism: Meyerozyma guilliermondii (strain ATCC 6260 / CBS 566 / DSM 6381 / JCM 1539 / NBRC 10279 / NRRL Y-324) (Yeast) (Candida guilliermondii)

Member: Cytoplasmic tRNA 2-thiolation protein 2, gene NCS2, UniProt A5DAK5
  Location: Cytoplasm
  Function: Plays a central role in 2-thiolation of mcm(5)S(2)U at tRNA wobble positions of tRNA(Lys), tRNA(Glu) and tRNA(Gln). May act by forming a heterodimer with NCS6 that ligates sulfur from thiocarboxylated URM1 onto the uridine of tRNAs at wobble position. Prior mcm(5) tRNA modification by the elongator complex is required for 2-thiolation. May also be involved in protein urmylation.
  Evidence for the pathway: by sequence model
Member: Cytoplasmic tRNA 2-thiolation protein 1, gene NCS6, UniProt A5DPQ4, EC 2.7.7.-
  Location: Cytoplasm
  Function: Plays a central role in 2-thiolation of mcm(5)S(2)U at tRNA wobble positions of tRNA(Lys), tRNA(Glu) and tRNA(Gln). Directly binds tRNAs and probably acts by catalyzing adenylation of tRNAs, an intermediate required for 2-thiolation. It is unclear whether it acts as a sulfurtransferase that transfers sulfur from thiocarboxylated URM1 onto the uridine of tRNAs at wobble position. Prior mcm(5) tRNA modification by the elongator complex is required for 2-thiolation. May also be involved in protein urmylation.
  Evidence for the pathway: by sequence model
Member: Adenylyltransferase and sulfurtransferase UBA4, gene UBA4, UniProt A5DMB6, EC 2.7.7.-, 2.8.1.-
  Cofactors: Zn(2+)
  Location: Cytoplasm, cytosol
  Function: Plays a central role in 2-thiolation of mcm(5)S(2)U at tRNA wobble positions of cytosolic tRNA(Lys), tRNA(Glu) and tRNA(Gln). Acts by mediating the C-terminal thiocarboxylation of sulfur carrier URM1. Its N-terminus first activates URM1 as acyl-adenylate (-COAMP), then the persulfide sulfur on the catalytic cysteine is transferred to URM1 to form thiocarboxylation (-COSH) of its C-terminus. The reaction probably involves hydrogen sulfide that is generated from the persulfide intermediate and that acts as a nucleophile towards URM1. Subsequently, a transient disulfide bond is formed. Does not use thiosulfate as sulfur donor; NFS1 probably acting as a sulfur donor for thiocarboxylation reactions. Prior mcm(5) tRNA modification by the elongator complex is required for 2-thiolation. May also be involved in protein urmylation.
  Evidence for the pathway: by sequence model

Pathway: 5-methoxycarbonylmethyl-2-thiouridine-tRNA biosynthesis (trna modification) in Meyerozyma guilliermondii (strain ATCC 6260 / CBS 566 / DSM 6381 / JCM 1539 / NBRC 10279 / NRRL Y-324) (Yeast) (Candida guilliermondii).
